# Transferred to 3.4.24.3
EC 3.4.99.5
Class: Hydrolases > Acting on peptide bonds (peptidases) > Endopeptidases of unknown catalytic mechanism (sub-subclass is currently empty)

Comment:
* Transferred entry: Clostridium histolyticum collagenase 2. Now EC 3.4.24.3, microbial collagenase

History:
* EC 3.4.99.5 created 1972, deleted 1978
